Pathway: iron-sulfur cluster biosynthesis
Organism: Salmonella gallinarum (strain 287/91 / NCTC 13346)

Class: Cofactor biosynthesis

Member: Cysteine desulfurase IscS, gene iscS (SG2578), UniProt B5RD12, EC 2.8.1.7
  (sulfur carrier)-H + L-cysteine = (sulfur carrier)-SH + L-alanine [RHEA:43892]
  Cofactors: pyridoxal 5'-phosphate
  Location: Cytoplasm
  Evidence for the pathway: by sequence model
Member: Cysteine desulfuration protein SufE, gene sufE (SG1743), UniProt B5RAT3
  Location: Cytoplasm
  Function: Participates in cysteine desulfuration mediated by SufS. Cysteine desulfuration mobilizes sulfur from L-cysteine to yield L-alanine and constitutes an essential step in sulfur metabolism for biosynthesis of a variety of sulfur-containing biomolecules. Functions as a sulfur acceptor for SufS, by mediating the direct transfer of the sulfur atom from the S-sulfanylcysteine of SufS, an intermediate product of cysteine desulfuration process.
  Evidence for the pathway: by sequence model
Member: Cysteine desulfurase, gene sufS (SG1744), UniProt B5RAT4, EC 2.8.1.7, 4.4.1.16
  (sulfur carrier)-H + L-cysteine = (sulfur carrier)-SH + L-alanine [RHEA:43892]
  L-selenocysteine + AH2 = hydrogenselenide + L-alanine + A + H(+) [RHEA:11632]
  Cofactors: pyridoxal 5'-phosphate
  Location: Cytoplasm
  Evidence for the pathway: by sequence model
